Model of signaling mechanisms involved in protective effects of monophosphoryl lipid A (MPLA) in the medullary thick ascending limb (MTAL)
Monophosphoryl lipid A prevents impairment of medullary thick ascending limb  absorption and improves plasma  concentration in septic mice. Bruns A. Watts, et al. Am J Physiol Renal Physiol. 2018 Sep 1;315(3):F711-F725. PMC6172583, F11

Model of signaling mechanisms involved in protective effects of monophosphoryl lipid A (MPLA) in the medullary thick ascending limb (MTAL). Sepsis impairs absorption in the MTAL through 2 distinct mechanisms: 1) by inducing an increase in ERK activity that decreases the basal absorption rate and 2) by enhancing inhibition of absorption by LPS by upregulating the basolateral Toll-like receptor 4 (TLR4)- myeloid differentiation factor 88 (MyD88)-ERK pathway (, ). Pretreatment with MPLA prevents both inhibitory effects by stimulating a basolateral TLR4-Toll/IL-1 receptor domain-containing adaptor-inducing IFN-β (TRIF)- phosphatidylinositol 3-kinase (PI3K)-Akt pathway that suppresses sepsis- and LPS-induced ERK activation. §Precise molecular mechanism(s) underlying the inhibitory signaling interactions remain to be determined but may involve MPLA-induced, PI3K-dependent inhibition of upstream signaling proteins that mediate sepsis- and LPS-induced ERK activation (see text for details).

Candidate Homo sapiens genes, from OCR of the figure and alias matching: MAPK1, MAPK3, MAP2K1, IRF6, IRAK1, MYD88, TLR4, MAP2K2, INA
